Organism: Schizophyllum commune (Split gill fungus)

Member: Beta-glucosidase, UniProt P29091, EC 3.2.1.21
  Hydrolysis of terminal, non-reducing beta-D-glucosyl residues with release of beta-D-glucose.

Pathway: cellulose degradation (glycan metabolism) in Schizophyllum commune (Split gill fungus).
